MNXR191312: Palmitoyl Coenzyme A Hydrolase

Reaction: (5Z,8Z,11Z,14Z,17Z)-eicosapentaenoyl-CoA (MNXM1105681) + H2O (WATER) = H(+) (MNXM1) + CoA (MNXM727276) + (5Z,8Z,11Z,14Z,17Z)-eicosapentaenoate (MNXM727959)
Mass and charge balanced.
Compounds:
- (5Z,8Z,11Z,14Z,17Z)-eicosapentaenoyl-CoA (MNXM1105681; chebi:73862), C41H60N7O17P3S, charge -4, SMILES CC/C=C\C/C=C\C/C=C\C/C=C\C/C=C\CCCC(=O)SCCNC(=O)CCNC(=O)[C@H](O)C(C)(C)COP(=O)([O-])OP(=O)([O-])OC[C@H]1O[C@@H](N2C=NC3=C2N=CN=C3N)[C@H](O)[C@@H]1OP(=O)([O-])[O-]
- H2O (WATER; mnx:WATER), H2O, charge 0, SMILES [H]O[H]
- H(+) (MNXM1; mnx:PROTON), H, charge 1, SMILES [H+]
- CoA (MNXM727276; chebi:57287), C21H32N7O16P3S, charge -4, SMILES CC(C)(COP(=O)([O-])OP(=O)([O-])OC[C@H]1O[C@@H](N2C=NC3=C2N=CN=C3N)[C@H](O)[C@@H]1OP(=O)([O-])[O-])[C@@H](O)C(=O)NCCC(=O)NCCS
- (5Z,8Z,11Z,14Z,17Z)-eicosapentaenoate (MNXM727959; chebi:58562), C20H29O2, charge -1, SMILES CC/C=C\C/C=C\C/C=C\C/C=C\C/C=C\CCCC(=O)[O-]
EC numbers: 3.1.2.2 (palmitoyl-CoA hydrolase)

The same reaction in each source database:
- BiGG HMR_0362 (Palmitoyl Coenzyme A Hydrolase): Coenzyme A + H+ + Timnodonic acid C20:5, n-3 = H2O H2O + Timnodonyl coenzyme A
- KEGG R08179 ((5Z,8Z,11Z,14Z,17Z)-icosapentaenoyl-CoA hydrolase): (5Z,8Z,11Z,14Z,17Z)-Icosapentaenoyl-CoA + H2O <=> CoA + (5Z,8Z,11Z,14Z,17Z)-Icosapentaenoic acid
- MetaCyc RXN-13430: (5Z,8Z,11Z,14Z,17Z)-icosapentaenoyl-CoA + H2O => (5Z,8Z,11Z,14Z,17Z)-icosapentaenoate + coenzyme A + H+
- Rhea 67712: (5Z,8Z,11Z,14Z,17Z)-eicosapentaenoyl-CoA + H2O = (5Z,8Z,11Z,14Z,17Z)-eicosapentaenoate + CoA + H(+)
- ModelSEED rxn11714 (R08179): H2O + (5Z,8Z,11Z,14Z,17Z)-Icosapentaenoyl-CoA = CoA + H+ + Eicosapentaenoic acid
- ModelSEED rxn37727 (eicosapentaenoyl-CoA hydrolase; RXN-13430.c): H2O + eicosapentaenoyl CoA = CoA + H+ + Eicosapentaenoic acid
- VMH HMR_0362: Water + timnodonyl coenzyme A => h + Coenzyme A + timnodonic acid C20:5, n-3
